EC 1.1.1.21: aldose reductase (BRENDA) (part 16 of 17)
Reaction: alditol + NAD(P)+ = aldose + NAD(P)H + H+

Protein in Cyberlindnera jadinii: studied in [Scher 1966]
Natural substrates and products in Cyberlindnera jadinii: aldose + NAD(P)H <=> alditol + NAD(P)+ [Scher 1966]
Substrates and products in Cyberlindnera jadinii: alditol + NAD(P)+ <=> aldose + NAD(P)H [Scher 1966]; D-erythrose + NAD(P)H <=> erythritol + NAD(P)+ [Scher 1966]; D-galactose + NAD(P)H <=> dulcitol + NAD(P)+ [Scher 1966]; D-glucose + NAD(P)H <=> sorbitol + NAD(P)+ [Scher 1966]; D-glyceraldehyde + NAD(P)H <=> glycerol + NAD(P)+ [Scher 1966]; D-mannose + NAD(P)H <=> mannitol + NAD(P)+ [Scher 1966]; D-ribose + NAD(P)H <=> ribitol + NAD(P)+ [Scher 1966]; D-xylose + NAD(P)H <=> xylitol + NAD(P)+ [Scher 1966]; L-arabinose + NAD(P)H <=> L-arabitol + NAD(P)+ [Scher 1966]; xylitol + NAD(P)+ <=> D-xylose + NAD(P)H + H+ [Scher 1966]
Cofactors in Cyberlindnera jadinii: no activity with dinucleotide cofactors [Scher 1966]; NADP+ [Scher 1966]; NADPH [Scher 1966]
Activators (+) in Cyberlindnera jadinii: D-xylose (induces enzyme activity) [Scher 1966]
KM in Cyberlindnera jadinii: 0.016 mM for NAD(P)H [Scher 1966]; 0.14 mM for NAD(P)+ [Scher 1966]; 8 mM for D-xylose [Scher 1966]; 530 mM for xylitol [Scher 1966]
Specific activity in Cyberlindnera jadinii: 0.003 µmol/min/mg [Scher 1966]; 0.024 µmol/min/mg [Scher 1966]; 37 µmol/min/mg (purified enzyme) [Scher 1966]
Molecular weight in Cyberlindnera jadinii: 69700 Da (equilibrium ultracentrifugation) [Scher 1966]
pH range in Cyberlindnera jadinii: 5.5-7.6 (below pH 4.4 and above pH 9.7 less than 10% activity) [Scher 1966]
Thermal stability in Cyberlindnera jadinii: 53 °C (after 60 min 40-50% activity left) [Scher 1966]; 62 °C (total inactivation within 10 min) [Scher 1966]

Protein in Zea mays: ZEAMMB73_Zm00001d042869 (A2T1W7) [Kiyota 2007, de Sousa 2009]
Substrates and products in Zea mays: D-arabinose + NADPH + H+ -> arabitol + NADP+ [de Sousa 2009]; D-glucose + NADPH + H+ -> D-sorbitol + NADP+ (low affinity for D-glucose) [de Sousa 2009]; D-ribose + NADPH + H+ -> D-ribitol + NADP+ [de Sousa 2009]; D-xylose + NADPH + H+ -> D-xylitol + NADP+ [de Sousa 2009]; DL-glyceraldehyde + NADPH + H+ -> glycerol + NADP+ [de Sousa 2009]
Cofactors in Zea mays: NADPH [de Sousa 2009]
KM in Zea mays: 4 mM for DL-glyceraldehyde (in 50 mM sodium phosphate at pH 7.0 and 30°C) [de Sousa 2009]; 108.1 mM for D-ribose (in 50 mM sodium phosphate at pH 7.0 and 30°C) [de Sousa 2009]; 179.5 mM for D-xylitol (in 50 mM sodium phosphate at pH 7.0 and 30°C) [de Sousa 2009]; 399.5 mM for D-sorbitol (in 50 mM sodium phosphate at pH 7.0 and 30°C) [de Sousa 2009]; 448.4 mM for D-arabinose (in 50 mM sodium phosphate at pH 7.0 and 30°C) [de Sousa 2009]; 466.8 mM for D-xylose (in 50 mM sodium phosphate at pH 7.0 and 30°C) [de Sousa 2009]
Source tissue in Zea mays: endosperm [de Sousa 2009]; seed [de Sousa 2009]
Subunits in Zea mays: monomer (1 * 34561, MALDI-TOF mass spectrometry) [de Sousa 2009]
Molecular weight in Zea mays: 34560 Da (calculated from amino acid sequence) [de Sousa 2009]; 34560 Da (recombinant enzyme, MALDI-TOF mass spectrometry) [de Sousa 2009]; 34561 Da (1 * 34561, MALDI-TOF mass spectrometry) [de Sousa 2009]; 35000 Da (SDS-PAGE) [de Sousa 2009]
Storage in Zea mays: -20°C, the activity of the recombinant maize AKR4C7 enzyme is stable with no significant change in activity [de Sousa 2009]
Crystal structure in Zea mays: space group P212121, resolution to 2.0 A [Kiyota 2007]
Cloning in Zea mays: expression in Escherichia coli [Kiyota 2007]; expressed as a recombinant His-tag fusion protein in Escherichia coli BL21(DE3) cells [de Sousa 2009]
Purification in Zea mays: agarose-IDA-Ni resin column chromatography, gel filtration [de Sousa 2009]
Names used in Zea mays: AKR4C7 [de Sousa 2009]; aldose reductase [de Sousa 2009]

Protein in Sus scrofa: studied in [Cromlish 1983, Sotriffer 2004, El-Kabbani 2005]
Natural substrates and products in Sus scrofa: aldose + NAD(P)H <=> alditol + NAD(P)+ [Cromlish 1983]
Substrates and products in Sus scrofa: alditol + NAD(P)+ <=> aldose + NAD(P)H [Cromlish 1983]; the enzyme catalyzes the NADPH-dependent reduction of aldehydes, xenobiotic aldehydes, ketones, trioses, and triose phosphates [El-Kabbani 2005]
Cofactors in Sus scrofa: NADPH (dependent on) [El-Kabbani 2005]
Inhibitors (-) in Sus scrofa: IDD594 [Sotriffer 2004]; sorbinil [Sotriffer 2004]; Tolrestat [Sotriffer 2004]; Zenarestat [Sotriffer 2004]; (2R,4S)-6-fluoro-2',5'-dioxospiro-[chroman-4,4'-imidazoline]-2-carboxamide (IC50: 570 nM, mechanism, active site binding modeling, the stereochemistry of the exocyclic amide group influences the affinity for the enzyme) [El-Kabbani 2005]; fidarestat (2S4S-eantiomer, i.e. (2S,4S)-6-fluoro-2',5'-dioxospiro-[chroman-4,4'-imidazoline]-2-carboxamide, IC50: 35 nM, binding site structure, binding to the enzyme does not induce conformational changes in the C-loop region, mechanism, active site binding modeling, the stereochemistry of the exocyclic amide group influences the affinity for the enzyme) [El-Kabbani 2005]; minalrestat (cyclic imide inhibitor, mechanism, binds to ALR2 with its isoquinoline ring system located in a hydrophobic pocket formed mainly by the side chains of Trp20, Phe122, and Trp219) [El-Kabbani 2005]; sorbinil (aldose reductase inhibitor, IC50: 900 nM) [El-Kabbani 2005]; Tolrestat (potent inhibition, mechanism involves residues Arg312, Leu300, and Phe122) [El-Kabbani 2005]
IC50 in Sus scrofa: 0.000035 mM for fidarestat (2S4S-eantiomer, i.e. (2S,4S)-6-fluoro-2',5'-dioxospiro-[chroman-4,4'-imidazoline]-2-carboxamide, IC50: 35 nM, binding site structure, binding to the enzyme does not induce conformational changes in the C-loop region, mechanism, active site binding modelin) [El-Kabbani 2005]; 0.00057 mM for (2R,4S)-6-fluoro-2',5'-dioxospiro-[chroman-4,4'-imidazoline]-2-carboxamide (IC50: 570 nM, mechanism, active site binding modeling, the stereochemistry of the exocyclic amide group influences the affinity for the enzyme) [El-Kabbani 2005]; 0.0009 mM for sorbinil (aldose reductase inhibitor, IC50: 900 nM) [El-Kabbani 2005]
Source tissue in Sus scrofa: lens [Cromlish 1983]; skeletal muscle [Cromlish 1983]
Post-translational modification in Sus scrofa: no glycoprotein [Cromlish 1983]
Subunits in Sus scrofa: structural analysis by molecular dynamics simulations, highly conserved confomations around the catalytic site with H110-Y48-NADP+ orientation stabilized by a water molecule [Sotriffer 2004]
Crystal structure in Sus scrofa: purified enzyme in complex with inhibitor fidaresta, X-ray diffraction structure determination and analysis at 1.85 A resolution [El-Kabbani 2005]
Names used in Sus scrofa: aldose reductase [El-Kabbani 2005]; ALR2 [El-Kabbani 2005]

Protein in [Candida] intermedia: 2 isoenzymes ALR 1 und ALR 2 [Mayr 2000]; studied in [Yablochkova 2003]
Substrates and products in [Candida] intermedia: alditol + NAD(P)+ -> aldose + NAD(P)H [Mayr 2000]; aldose + NAD(P)H -> alditol + NAD(P)+ (wide specificity) [Mayr 2000]; D-xylose + NAD(P)H <=> xylitol + NAD(P)+ [Mayr 2000]; pentose + NADPH <=> pentitol + NADP+ [Mayr 2000]; xylitol + NAD(P)+ <=> D-xylose + NAD(P)H + H+ [Mayr 2000]; D-xylose + NADPH -> xylitol + NADP+ [Yablochkova 2003]; specific for NADPH [Yablochkova 2003]
Cofactors in [Candida] intermedia: NADH (ALR 2) [Mayr 2000]; NADPH (ALR 1 strictly specific for NADPH) [Mayr 2000]
KM in [Candida] intermedia: 56 mM for D-xylose (isozyme ALR 2, NADPH) [Mayr 2000]; 61 mM for D-xylose (isozyme ALR 1, NADPH) [Mayr 2000]
Specific activity in [Candida] intermedia: 10.4 µmol/min/mg (isozyme ALR 2) [Mayr 2000]; 12.1 µmol/min/mg (recombinant expressed in Escherichia coli) [Mayr 2000]; 26.8 µmol/min/mg (isozyme ALR 1) [Mayr 2000]
Localisation in [Candida] intermedia: cytoplasm [Mayr 2000]
Subunits in [Candida] intermedia: dimer (2 * 36000, SDS-PAGE) [Mayr 2000]
Molecular weight in [Candida] intermedia: 36000 Da (2 * 36000, SDS-PAGE) [Mayr 2000]; 58000 Da (ALR1 und ALR 2, theoretical molar mass 76000 Da) [Mayr 2000]
Stability in [Candida] intermedia: thiol stabilizing reagents are necessary [Mayr 2000]
Cloning in [Candida] intermedia: overexpression in Escherichia coli [Mayr 2000]
Purification in [Candida] intermedia: ALR 1 und ALR 2 [Mayr 2000]; wild type and recombinant from Escherichia coli [Mayr 2000]

Protein in Xerophyta viscosa: aldrxv4 (Q9XF81) [Singh 2014]
Substrates and products in Xerophyta viscosa: DL-glyceraldehyde + NADPH + H+ -> glycerol + NADP+ [Singh 2014]; malondialdehyde + NADPH + H+ -> ? [Singh 2014]; methylglyoxal + NADPH + H+ -> ? [Singh 2014]
Cofactors in Xerophyta viscosa: NADPH [Singh 2014]
KM in Xerophyta viscosa: Michaelis-Menten kinetics [Singh 2014]; 1.1 mM for DL-glyceraldehyde (pH 6.2, temperature not specified in the publication, recombinant His-tagged enzyme) [Singh 2014]; 1.2 mM for methylglyoxal (pH 6.2, temperature not specified in the publication, recombinant His-tagged enzyme) [Singh 2014]
kcat in Xerophyta viscosa: 5.8 s-1 for DL-glyceraldehyde (pH 6.2, temperature not specified in the publication, recombinant His-tagged enzyme) [Singh 2014]; 14.5 s-1 for methylglyoxal (pH 6.2, temperature not specified in the publication, recombinant His-tagged enzyme) [Singh 2014]
kcat/KM in Xerophyta viscosa: 5.3 mM-1 s-1 for DL-glyceraldehyde (pH 6.2, temperature not specified in the publication, recombinant His-tagged enzyme) [Singh 2014]; 9.3 mM-1 s-1 for methylglyoxal (pH 6.2, temperature not specified in the publication, recombinant His-tagged enzyme) [Singh 2014]
Function in Xerophyta viscosa: physiological function (aldose reductases are key enzymes in the detoxification of reactive aldehyde compounds like methylglyoxal and malondialdehyde) [Singh 2014]
Localisation in Xerophyta viscosa: cytoplasm [Singh 2014]; nucleus [Singh 2014]
Subunits in Xerophyta viscosa: x * 36000, about, recombinant enzyme, SDS-PAGE [Singh 2014]; three-dimensional structure prediction based on homology modeling using the the structure of the Hordeum vulgare enzyme, PDB ID 2bgs, and circular dichroism spectroscopy structure analysis, overview [Singh 2014]
Molecular weight in Xerophyta viscosa: 36000 Da [Singh 2014]
pH optimum in Xerophyta viscosa: 6.2 (assay at) [Singh 2014]
Cloning in Xerophyta viscosa: gene ALDRXV4, cDNA expression of His-tagged enzyme in Escherichia coli strain BL21(DE3) using pET28a expression vector. Overexpression of enzyme ALDRXV4 improves growth and tolerance against diverse abiotic stresses induced by high salt (500 mM NaCl), osmoticum (10% PEG 6000), heavy metal (20 mM CdCl2), and methylglyoxal (5 mM) in Escherichia coli cells. Recombinant expression of ALDRXV4-GFP fusion enzyme in onion epidermal peel via Agrobacterium tumefaciens transfection method [Singh 2014]
Purification in Xerophyta viscosa: recombinant His-tagged enzyme several fold from Escherichia coli strain BL21(DE3) by nickel affinity chromatography [Singh 2014]
Application in Xerophyta viscosa: biotechnology (ALDRXV4 gene from Xerophyta viscosa is a potential candidate for developing stress-tolerant crop plants) [Singh 2014]
Names used in Xerophyta viscosa: aldose reductase [Singh 2014]; ALDRXV4 [Singh 2014]

Protein in Oryctolagus cuniculus: studied in [Cromlish 1983]
Natural substrates and products in Oryctolagus cuniculus: aldose + NAD(P)H <=> alditol + NAD(P)+ [Cromlish 1983]
Substrates and products in Oryctolagus cuniculus: 4-nitrobenzaldehyde + NAD(P)H -> 4-nitrobenzyl alcohol + NAD(P)+ [Cromlish 1983]; alditol + NAD(P)+ <=> aldose + NAD(P)H [Cromlish 1983]; D-glucose + NAD(P)H <=> sorbitol + NAD(P)+ [Cromlish 1983]; D-glucuronate + NAD(P)H <=> ? [Cromlish 1983]; D-xylose + NAD(P)H <=> xylitol + NAD(P)+ [Cromlish 1983]; xylitol + NAD(P)+ <=> D-xylose + NAD(P)H + H+ [Cromlish 1983]
Activators (+) in Oryctolagus cuniculus: (NH4)2SO4 (400 mM: activation) [Cromlish 1983]
Inhibitors (-) in Oryctolagus cuniculus: (NH4)2SO4 (0.05 mM: slight inhibition, 400 mM: activation) [Cromlish 1983]; (S)-6-fluorospiro[chroman-4,5'-imidazolidine]-2',4'-dione [Cromlish 1983]; Alrestatin (1,3-dioxo-1H-benz[de]isoquinoline-2-(3H)acetic acid) [Cromlish 1983]; Cu2+ [Cromlish 1983]; HgCl2 [Cromlish 1983]; p-chloromercuribenzoate [Cromlish 1983]; quercetin [Cromlish 1983]; Zn2+ [Cromlish 1983]
Post-translational modification in Oryctolagus cuniculus: no glycoprotein [Cromlish 1983]
Subunits in Oryctolagus cuniculus: monomer (1 * 40200, aldose reductase 1, SDS-PAGE) [Cromlish 1983]
Molecular weight in Oryctolagus cuniculus: 34000 Da (gel filtration) [Cromlish 1983]; 40200 Da (1 * 40200, aldose reductase 1, SDS-PAGE) [Cromlish 1983]
pH optimum in Oryctolagus cuniculus: 6.5-7 [Cromlish 1983]

Protein in Leishmania donovani: isolate 2001-S [Rath 2009]
Substrates and products in Leishmania donovani: acetol + NADPH -> propane-1,2 diol + NADP+ [Rath 2009]; methylglyoxal + NADPH + H+ -> acetol + NADP+ [Rath 2009]
Cofactors in Leishmania donovani: NADPH [Rath 2009]
Activators (+) in Leishmania donovani: glutathione (ALR shows a high level of specificity towards glutathione conjugates and very little specificity towards trypanothione conjugates) [Rath 2009]
KM in Leishmania donovani: 0.112 mM for methylglyoxal (recombinant enzyme, in 100 mM sodium phosphate buffer (pH 7.0), at 25°C, in the presence of 0.3 mM glutathione) [Rath 2009]; 0.4 mM for methylglyoxal (recombinant enzyme, in 100 mM sodium phosphate buffer (pH 7.0), at 25°C, in the presence of 0.3 mM trypanothione) [Rath 2009]
kcat in Leishmania donovani: 44.4 s-1 for methylglyoxal (recombinant enzyme, in 100 mM sodium phosphate buffer (pH 7.0), at 25°C, in the presence of 0.3 mM trypanothione) [Rath 2009]; 78.4 s-1 for methylglyoxal (recombinant enzyme, in 100 mM sodium phosphate buffer (pH 7.0), at 25°C, in the presence of 0.3 mM glutathione) [Rath 2009]
Source tissue in Leishmania donovani: promastigote [Rath 2009]
Molecular weight in Leishmania donovani: 31700 Da (subunit, calculated from amino acid sequence) [Rath 2009]; 74000 Da (recombinant enzyme with a maltose binding tag, SDS-PAGE) [Rath 2009]
pI in Leishmania donovani: 5.85 (calculated from amino acid sequence) [Rath 2009]
Cloning in Leishmania donovani: expressed in Escherichia coli cells [Rath 2009]
Purification in Leishmania donovani: amylose resin column chromatography [Rath 2009]
Names used in Leishmania donovani: aldose reductase [Rath 2009]; ALR [Rath 2009]

Protein in Schistosoma japonicum: Akr1b4 (Q5DD64) [Liu 2013]
Substrates and products in Schistosoma japonicum: DL-glyceraldehyde + NADPH -> glycerol + NADP+ [Liu 2013]
Cofactors in Schistosoma japonicum: NADPH [Liu 2013]
Inhibitors (-) in Schistosoma japonicum: epalrestat [Liu 2013]
Function in Schistosoma japonicum: recombinant enzyme protein displays a significant level of antigenicity in BALB/c mice [Liu 2013]
Source tissue in Schistosoma japonicum: cercaria [Liu 2013]; the enzyme is expressed at each of the development stages analyzed with increased levels in cercariae, and is expressed at higher levels in adult male worms than in adult female worms, it is mainly distributed in the gynecophoral canal of adult male worms [Liu 2013]
pH optimum in Schistosoma japonicum: 6.2 (assay at) [Liu 2013]
Temperature optimum in Schistosoma japonicum: 37 °C (assay at) [Liu 2013]
Cloning in Schistosoma japonicum: DNA and amino acid sequence determination and analysis, phylogenetic analysis, RT-PCRexpression analysis, recombinant expressionin Escherichia coli strain BL21 (DE3) [Liu 2013]
Application in Schistosoma japonicum: drug development (the enzyme may be a potential drug target or vaccine candidate for schistosomes) [Liu 2013]; medicine (the enzyme may be a potential drug target or vaccine candidate for schistosomes) [Liu 2013]
Names used in Schistosoma japonicum: aldose reductase [Liu 2013]

Protein in Meyerozyma guilliermondii: growth in pretreated sugarcane bagasse hydrolysate [Alves 2002]; studied in [Lima 2004, Yablochkova 2003]; growth in sugar cane bagasse hydrolysare [Cortez 2004]
Substrates and products in Meyerozyma guilliermondii: D-xylose + NADPH -> xylitol + NADP+ [Cortez 2004, Yablochkova 2003]; D-xylulose + NADPH + H+ -> D-xylitol + NADP+ [Cortez 2004]
Cofactors in Meyerozyma guilliermondii: NADPH (specific for NADPH) [Yablochkova 2003]
Activators (+) in Meyerozyma guilliermondii: Sodium acetate (0.5 g/l in reaction medium, about 10% increase of activity) [Lima 2004]
KM in Meyerozyma guilliermondii: 17 mM for D-xylose (pH 6.2, 22°C) [Cortez 2004]; 85 mM for NADPH (pH 6.2, 22°C) [Cortez 2004]
Purification in Meyerozyma guilliermondii: optimized extraction by cetyl trimethyl ammonium bromide reversed micelles [Cortez 2004]
Application in Meyerozyma guilliermondii: nutrition (pretreatment of sugarcane bagasse hydrolysate to eliminate toxic compounds unsuitable for use as growth medium in xylitol production. optimization of adsorption time, type odf acid used, concentration and charcoal leads to a high ratio of xylose reductase, EC1.1.1.21, to xylitol dehydrogenase, EC1.1.1.9, of 4.5) [Alves 2002]; biotechnology (use of enzyme in production of xylitol from bagasse hydrolysate, enzyme activity is higher in medium containing acetic acid than in control medium) [Lima 2004]

Protein in Escherichia coli: studied in [Atsumi 2010]
Substrates and products in Escherichia coli: acetaldehyde + NADPH + H+ -> ethanol + NADP+ [Atsumi 2010]; isobutyraldehyde + NADPH + H+ -> isobutanol + NADP+ [Atsumi 2010]
Cofactors in Escherichia coli: NADPH (dependent on) [Atsumi 2010]
KM in Escherichia coli: 1 mM for Isobutyraldehyde (in 50 mM MOPS buffer, pH 7.0, at 37°C) [Atsumi 2010]; 1.1 mM for acetaldehyde (in 50 mM MOPS buffer, pH 7.0, at 37°C) [Atsumi 2010]
kcat in Escherichia coli: 1.8 s-1 for Isobutyraldehyde (in 50 mM MOPS buffer, pH 7.0, at 37°C) [Atsumi 2010]; 27.6 s-1 for acetaldehyde (in 50 mM MOPS buffer, pH 7.0, at 37°C) [Atsumi 2010]
Cloning in Escherichia coli: expressed in Escherichia coli BL21 cells [Atsumi 2010]
Purification in Escherichia coli: Ni-NTA column chromatography [Atsumi 2010]
Names used in Escherichia coli: isobutyraldehyde reductase [Atsumi 2010]; YqhD (YqhD contributes significantly to the isobutyraldehyde reductase activity in Escherichia coli) [Atsumi 2010]

Protein in Jaculus orientalis: studied in [Hmimid 2021]
Substrates and products in Jaculus orientalis: D-glyceraldehyde + NAD(P)H + H+ -> glycerol + NAD(P)+ [Hmimid 2021]
Inhibitors (-) in Jaculus orientalis: Euphorbia regis-jubae aqueous extract [Hmimid 2021]; Euphorbia regis-jubae hydroethanolic extract [Hmimid 2021]
IC50 in Jaculus orientalis: for Euphorbia regis-jubae aqueous extract (IC50 value is 140 microg/ml) [Hmimid 2021]; for Euphorbia regis-jubae hydroethanolic extract (IC50 value is 96 microg/ml) [Hmimid 2021]
Source tissue in Jaculus orientalis: kidney (highest enzyme activity is detected in the kidneys, followed by white adipose tissue and the lungs of prehibernating jerboa) [Hmimid 2021]; lung (highest enzyme activity is detected in the kidneys, followed by white adipose tissue and the lungs of prehibernating jerboa) [Hmimid 2021]; white adipose tissue (highest enzyme activity is detected in the kidneys, followed by white adipose tissue and the lungs of prehibernating jerboa) [Hmimid 2021]
pH optimum in Jaculus orientalis: 6.5-7.5 [Hmimid 2021]
Temperature optimum in Jaculus orientalis: 35 °C [Hmimid 2021]
Purification in Jaculus orientalis: purification from kidney of prehibernating jerboas [Hmimid 2021]

Protein in Capra hircus: studied in [Patil 2017]
Inhibitors (-) in Capra hircus: diadzin [Patil 2017]; formononetin [Patil 2017]; rutin [Patil 2017]; silibinin [Patil 2017]; silymarin [Patil 2017]
IC50 in Capra hircus: 0.01 mM for rutin (pH 6.4, 24°C) [Patil 2017]; 0.012 mM for silibinin (pH 6.4, 24°C) [Patil 2017]; 0.016 mM for silymarin (pH 6.4, 24°C) [Patil 2017]; 0.022 mM for diadzin (pH 6.4, 24°C) [Patil 2017]; 0.038 mM for formononetin (pH 6.4, 24°C) [Patil 2017]
Source tissue in Capra hircus: lens [Patil 2017]

Protein in Saccharomyces cerevisiae: studied in [Kayser 2005, Masuda 2008]
Substrates and products in Saccharomyces cerevisiae: (3R,4S/3S,4R)-3,4-(cis)acetate-beta-lactam + NADPH + H+ screening of 19 individual yeast reductases for their effciency and enantioselectivity, overview; products: 4-hydroxyazetidine-2,3-diyl diacetate + NADP+ stereochemistry of products of the different enzymes, detailed overview [Kayser 2005]; D-galactose + NADPH + H+ -> D-galactitol + NADP+ (GRE3 is responsible for about 55% of the total galactose reductase activity in the wild type strain) [Masuda 2008]
Cofactors in Saccharomyces cerevisiae: NADPH [Kayser 2005, Masuda 2008]
Subunits in Saccharomyces cerevisiae: monomer [Kayser 2005]
Application in Saccharomyces cerevisiae: drug development homochiral 3-hydroxy-4-substituted beta-lactams serve as precursors to the corresponding alpah-hydroxy-beta-amino acids, the enzyme might be useful insynthesis of these key components of many biologically and therapeutically important compounds [Kayser 2005]; synthesis homochiral 3-hydroxy-4-substituted beta-lactams serve as precursors to the corresponding alpah-hydroxy-beta-amino acids, the enzyme might be useful insynthesis of these key components of many biologically and therapeutically important compounds [Kayser 2005]
Names used in Saccharomyces cerevisiae: aldose reductase [Kayser 2005, Masuda 2008]; GRE3 [Masuda 2008]
pH Optimum in Saccharomyces cerevisiae: 7 8 assay at [Kayser 2005]

Protein in Thermoanaerobacterium saccharolyticum: studied in [Zheng 2017]
Substrates and products in Thermoanaerobacterium saccharolyticum: acetaldehyde + NADPH + H+ -> ethanol + NADP+ [Zheng 2017]
Cofactors in Thermoanaerobacterium saccharolyticum: NADH (about 4% of the activity with NADPH) [Zheng 2017]; NADPH [Zheng 2017]
Metals and ions in Thermoanaerobacterium saccharolyticum: Iron [Zheng 2017]
Specific activity in Thermoanaerobacterium saccharolyticum: 6.8 µmol/min/mg (pH 7.0, 55°C) [Zheng 2017]
Function in Thermoanaerobacterium saccharolyticum: physiological function (gene deletion of adhA reduces ethanol production by about 50%, whereas multiple gene deletions of all annotated alcohol dehydrogenases except adhA and adhE does not affect ethanol production. Deletion of adhA in wild-type reduces NADPH-linked ADH activity (acetaldehyde-reducing) by 93%) [Zheng 2017]
Cloning in Thermoanaerobacterium saccharolyticum: expression in Escherichia coli [Zheng 2017]
Purification in Thermoanaerobacterium saccharolyticum: AdhA appears to be insensitive to the presence of oxygen [Zheng 2017]
Names used in Thermoanaerobacterium saccharolyticum: AdhA [Zheng 2017]

Protein in Celastrus orbiculatus: studied in [Negm 1986]
Natural substrates and products in Celastrus orbiculatus: aldose + NAD(P)H <=> alditol + NAD(P)+ (wide specificity) [Negm 1986]; D-galactose + NADPH <=> ? [Negm 1986]
Substrates and products in Celastrus orbiculatus: alditol + NAD(P)+ <=> aldose + NAD(P)H [Negm 1986]; requirement for a free aldehyde group [Negm 1986]
Cofactors in Celastrus orbiculatus: NADPH [Negm 1986]
Source tissue in Celastrus orbiculatus: fruit [Negm 1986]; leaf [Negm 1986]

Protein in Euonymus sp.: distribution in various species [Negm 1986]
Natural substrates and products in Euonymus sp.: aldose + NAD(P)H <=> alditol + NAD(P)+ (wide specificity) [Negm 1986]; D-galactose + NADPH <=> ? [Negm 1986]
Substrates and products in Euonymus sp.: alditol + NAD(P)+ <=> aldose + NAD(P)H [Negm 1986]; requirement for a free aldehyde group [Negm 1986]
Cofactors in Euonymus sp.: NADPH [Negm 1986]
Source tissue in Euonymus sp.: fruit [Negm 1986]; leaf [Negm 1986]

Protein in Rattus norvegicus Wistar: studied in [Stefek 2011, Yang 2012]; Akr1b1 (P07943) [Hussain 2014, Qin 2015]
Natural substrates and products in Rattus norvegicus Wistar: D-glucose + NADPH + H+ -> D-sorbitol + NADP+ [Yang 2012]; D-glucose + NADPH + H+ -> sorbitol + NADP+ [Qin 2015]
Substrates and products in Rattus norvegicus Wistar: D-glyceraldehyde + NADPH + H+ <=> glycerol + NADP+ [Hussain 2014]; DL-glyceraldehyde + NADPH + H+ -> glycerol + NADP+ [Qin 2015]

Protein in Scheffersomyces shehatae: studied in [Yablochkova 2003]
Substrates and products in Scheffersomyces shehatae: D-xylose + NADPH -> xylitol + NADP+ [Yablochkova 2003]; uses both NADH and NADPH [Yablochkova 2003]
Cofactors in Scheffersomyces shehatae: NADH (uses both NADH and NADPH) [Yablochkova 2003]; NADPH (uses both NADH and NADPH) [Yablochkova 2003]

Protein in Emericella sp. XLT-11: studied in [Ahuja 2020]
Substrates and products in Emericella sp. XLT-11: L-xylose + NADP+ -> xylitol + NADPH + H+ [Ahuja 2020]
Cofactors in Emericella sp. XLT-11: NADPH [Ahuja 2020]
Expression in Emericella sp. XLT-11: up-regulated (maximum activity is recorded with 3.25% xylose, 0.125% MgSO4 using 24 h old inoculum after 108 h of incubation at 32.5 °C. The enzyme activity shows 3.81folds increase over the control (33.07 U/mg) with up to 64% xylose conversion after optimization) [Ahuja 2020]
Names used in Emericella sp. XLT-11: NADPH dependent xylose reductase [Ahuja 2020]

Protein in Pachysolen tannophilus / Scheffersomyces stipitis: studied in [Yablochkova 2003]
Substrates and products in Pachysolen tannophilus / Scheffersomyces stipitis: D-xylose + NADPH -> xylitol + NADP+ [Yablochkova 2003]
Cofactors in Pachysolen tannophilus / Scheffersomyces stipitis: NADH (uses both NADH and NADPH) [Yablochkova 2003]; NADPH (uses both NADH and NADPH) [Yablochkova 2003]

References:
[Negm 1986] Negm, F.B. Purification and properties of an NADPH-aldose reductase (aldehyde reductase) from Euonymus japonica leaves (1986), Plant Physiol., 80, 972-977.
[Cromlish 1983] Cromlish, J.A.; Flynn, T.G. Purification and characterization of two aldose reductase isoenzymes from rabbit muscle (1983), J. Biol. Chem., 258, 3416-3424.
[Scher 1966] Scher, B.M.; Horecker, B.I. Pentose metabolism in Candida utilis (1966), Arch. Biochem. Biophys., 116, 117-128.
[Mayr 2000] Mayr, P.; Bruggler, K.; Kulbe, K.D.; Nidetzky, B. D-Xylose metabolism by Candida intermedia: isolation and characterization of two forms of aldose reductase with different coenzyme specificities (2000), J. Chromatogr., 737, 195-202.
[Alves 2002] Alves, L.A.; Vitolo, M.; Felipe, M.G.; de Almeida e Silva, J.B. Xylose reductase and xylitol dehydrogenase activities of Candida guilliermondii as a function of different treatments of sugarcane bagasse hemicellulosic hydrolysate employing experimental design (2002), Appl. Biochem. Biotechnol., 98-100, 403-413.
[Lima 2004] Lima, L.H.; das Gracas de Almeida Felipe, M.; Vitolo, M.; Torres, F.A. Effect of acetic acid present in bagasse hydrolysate on the activities of xylose reductase and xylitol dehydrogenase in Candida guilliermondii (2004), Appl. Microbiol. Biotechnol., 65, 734-738.
[Cortez 2004] Cortez, E.V.; Pessoa, A.Jr.; das Gracas de Almeida Felipe, M.; Roberto, I.C.; Vitolo, M. Optimized extraction by cetyl trimethyl ammonium bromide reversed micelles of xylose reductase and xylitol dehydrogenase from Candida guilliermondii homogenate (2004), J. Chromatogr. B, 807, 47-54.
[Yablochkova 2003] Yablochkova, E.N.; Bolotnikova, O.I.; Mikhailova, N.P.; Nemova, N.N.; Ginak, A.I. The activity of xylose reductase and xylitol dehydrogenase in yeasts (2003), Microbiology, 72, 414-417.
[Sotriffer 2004] Sotriffer, C.A.; Kramer, O.; Klebe, G. Probing flexibility and "induced-fit" phenomena in aldose reductase by comparative crystal structure analysis and molecular dynamics simulations (2004), Proteins, 56, 52-66.
[El-Kabbani 2005] El-Kabbani, O.; Carbone, V.; Darmanin, C.; Oka, M.; Mitschler, A.; Podjarny, A.; Schulze-Briese, C.; Chung, R.P. Structure of aldehyde reductase holoenzyme in complex with the potent aldose reductase inhibitor fidarestat: implications for inhibitor binding and selectivity (2005), J. Med. Chem., 48, 5536-5542.
[Kayser 2005] Kayser, M.M.; Drolet, M.; Stewart, J.D. Application of newly available bio-reducing agents to the synthesis of chiral hydroxy-beta-lactams: model for aldose reductase selectivity (2005), Tetrahedron Asymmetry, 16, 4004-4009.
[Kiyota 2007] Kiyota, E.; Morais de Sousa, S.; dos Santos, M.L.; Lima, A.d.; Menossi, M.; Yunes, J.A.; Aparicio, R. Crystallization and preliminary x-ray diffraction analysis of maize aldose reductase (2007), Acta Crystallogr. Sect. F, F63, 990-992.
[Atsumi 2010] Atsumi, S.; Wu, T.Y.; Eckl, E.M.; Hawkins, S.D.; Buelter, T.; Liao, J.C. Engineering the isobutanol biosynthetic pathway in Escherichia coli by comparison of three aldehyde reductase/alcohol dehydrogenase genes (2010), Appl. Microbiol. Biotechnol., 85, 651-657.
[Masuda 2008] Masuda, C.A.; Previato, J.O.; Miranda, M.N.; Assis, L.J.; Penha, L.L.; Mendonca-Previato, L.; Montero-Lomeli, M. Overexpression of the aldose reductase GRE3 suppresses lithium-induced galactose toxicity in Saccharomyces cerevisiae (2008), FEMS Yeast Res., 8, 1245-1253.
[Rath 2009] Rath, J.; Gowri, V.S.; Chauhan, S.C.; Padmanabhan, P.K.; Srinivasan, N.; Madhubala, R. A glutathione-specific aldose reductase of Leishmania donovani and its potential implications for methylglyoxal detoxification pathway (2009), Gene, 429, 1-9.
[de Sousa 2009] de Sousa, S.M.; Rosselli, L.K.; Kiyota, E.; da Silva, J.C.; Souza, G.H.; Peroni, L.A.; Stach-Machado, D.R.; Eberlin, M.N.; Souza, A.P.; Koch, K.E.; Arruda, P.; Torriani, I.L.; Yunes, J.A. Structural and kinetic characterization of a maize aldose reductase (2009), Plant Physiol. Biochem., 47, 98-104.
[Stefek 2011] Stefek, M.; Tsantili-Kakoulidou, A.; Milackova, I.; Juskova, M.; Snirc, V.; Triantos, N. (2-Benzyl-2,3,4,5-tetrahydro-1H-pyrido[4,3-b]indol-8-yl)-acetic acid: an aldose reductase inhibitor and antioxidant of zwitterionic nature (2011), Bioorg. Med. Chem., 19, 7181-7185.
[Yang 2012] Yang, Y.; Zhang, S.; Wu, B.; Ma, M.; Chen, X.; Qin, X.; He, M.; Hussain, S.; Jing, C.; Ma, B.; Zhu, C. An efficient synthesis of quinoxalinone derivatives as potent inhibitors of aldose reductase (2012), ChemMedChem, 7, 823-835.
[Liu 2013] Liu, J.; Wang, J.; Wang, S.; Xu, B.; Liu, X.; Wang, X.; Hu, W. Molecular cloning and characterization of Schistosoma japonicum aldose reductase (2013), Parasitol. Res., 112, 549-558.
[Hussain 2014] Hussain, S.; Parveen, S.; Hao, X.; Zhang, S.; Wang, W.; Qin, X.; Yang, Y.; Chen, X.; Zhu, S.; Zhu, C.; Ma, B. Structure-activity relationships studies of quinoxalinone derivatives as aldose reductase inhibitors (2014), Eur. J. Med. Chem., 80, 383-392.
[Zheng 2017] Zheng, T.; Olson, D.G.; Murphy, S.J.; Shao, X.; Tian, L.; Lynd, L.R. Both adhE and a separate NADPH-dependent alcohol dehydrogenase (adhA) are necessary for high ethanol production in Thermoanaerobacterium saccharolyticum (2017), J. Bacteriol., 199, e00542-16.
[Qin 2015] Qin, X.; Hao, X.; Han, H.; Zhu, S.; Yang, Y.; Wu, B.; Hussain, S.; Parveen, S.; Jing, C.; Ma, B.; Zhu, C. Design and synthesis of potent and multifunctional aldose reductase inhibitors based on quinoxalinones (2015), J. Med. Chem., 58, 1254-1267.
[Singh 2014] Singh, P.; Sarin, N.B. Structural characterization and functional validation of aldose reductase from the resurrection plant Xerophyta viscosa (2014), Mol. Biotechnol., 56, 971-978.
[Hmimid 2021] Hmimid, F.; Lahlou, F.; Guenaou, I.; Nait Irahal, I.; Errami, A.; Fahde, S.; Bourhim, N. Purification and characterization of aldose reductase from jerboa (Jaculus orientalis) and evaluation of its inhibitory activity by Euphorbia regis-jubae (Webb & Berth) extracts (2021), Comp. Biochem. Physiol. C Toxicol. Pharmacol., 244, 109001 .
[Patil 2017] Patil, K.K.; Gacche, R.N. Inhibition of glycation and aldose reductase activity using dietary flavonoids A lens organ culture studies (2017), Int. J. Biol. Macromol., 98, 730-738 .
[Ahuja 2020] Ahuja, V.; Sharma, V.; Rana, N.; Rathour, R.; Bhatia, R.; Bhatt, A. Enhanced production of alkalo-tolerant NADPH dependent xylose reductase from Emericella sp. XLT-11 by statistical modeling (2020), Trends Carbohydr. Res., 12, 51-63 .